KTR4 (SGD:S000000403)
GO-CAM causal activity model. Organism: Saccharomyces cerevisiae S288C.

Annotated activities:
- KTR4 has mannosyltransferase activity [PMID 26296208]
- KTR4 acts in protein N-linked glycosylation [PMID 7975899]
Other statements:
- KTR4 (located in Golgi apparatus) [PMID 7975899]
- KTR4 (located in fungal-type vacuole) [PMID 26928762]